1,7-phenanthroline
Mus musculus, Comparative Toxicogenomics Database, MeSH C053486

1,7-phenanthroline results in decreased expression of protein:
- Pou5f1 (PMID 21111795)
